Organism: Parvibaculum lavamentivorans (strain DS-1 / DSM 13023 / NCIMB 13966)

Member: 7-cyano-7-deazaguanine synthase, gene queC (Plav_3148), UniProt A7HXX1, EC 6.3.4.20
  7-carboxy-7-carbaguanine + NH4(+) + 2 ATP => 7-cyano-7-carbaguanine + 2 AMP + 2 diphosphate + 2 H(+) [RHEA:27982]
  7-carboxy-7-carbaguanine + ATP + H(+) => 7-carboxyadenylyl-7-carbaguanine + diphosphate [RHEA:85175]
  7-carboxyadenylyl-7-carbaguanine + NH4(+) => 7-amido-7-carbaguanine + AMP + 2 H(+) [RHEA:85179]
  7-amido-7-carbaguanine + ATP => 7-iminomethyladenylyl-7-carbaguanine + diphosphate [RHEA:85183]
  7-iminomethyladenylyl-7-carbaguanine => 7-cyano-7-carbaguanine + AMP + H(+) [RHEA:85187]
  Cofactors: Zn(2+)
  Evidence for the pathway: by sequence model

Pathway: 7-cyano-7-deazaguanine biosynthesis (purine metabolism) in Parvibaculum lavamentivorans (strain DS-1 / DSM 13023 / NCIMB 13966).
